Curated chemical-gene interactions, Comparative Toxicogenomics Database
Organism: Homo sapiens

The compound affects the expression of mRNA:
- AKT1, BCL2, CYCS, STAT1, TP53 (PMID 23678415)

The compound results in decreased activity of protein:
- DHRS11 (PMID 30926317)
- HSD11B1 (PMID 24135201)
- HSD11B2 (PMID 16857225)

Interactions in context:
- [perfluorooctanoic acid co-treated with the compound] results in increased expression of BAX protein (PMID 32971237)
- [perfluorooctanoic acid co-treated with the compound] results in decreased expression of BCL2 protein (PMID 32971237)
- [perfluorooctanoic acid co-treated with the compound] results in increased cleavage of CASP3 protein (PMID 32971237)
- [the compound co-treated with NADP] binds to HSD3B1 protein (PMID 25526675)
- the compound inhibits the reaction [PANX1 protein results in increased export of Adenosine Triphosphate] (PMID 19213873)

Effects on cell and tissue processes:
- the compound promotes the reaction [perfluorooctanoic acid results in increased apoptotic process], in Granulosa Cells, Cell Line (PMID 32971237)
- the compound promotes the reaction [perfluorooctanoic acid results in increased apoptotic process], in Granulosa Cells, Cells, Cultured (PMID 32971237)
- the compound results in decreased cell population proliferation, in MCF-7 Cells (PMID 23678415)
- the compound results in decreased cell population proliferation, in Breast, Cell Line, Tumor (PMID 23678415)
- the compound promotes the reaction [perfluorooctanoic acid results in decreased cellular metabolic process], in Granulosa Cells, Cell Line (PMID 32971237)
- the compound promotes the reaction [perfluorooctanoic acid results in decreased cellular metabolic process], in Granulosa Cells, Cells, Cultured (PMID 32971237)
- the compound affects gap junction channel activity, in Granulosa Cells, Cell Line (PMID 32971237)
- [the compound affects gap junction channel activity] which results in decreased transport of lucifer yellow, in Granulosa Cells, Cell Line (PMID 32971237)
- [the compound co-treated with perfluorooctanoic acid] affects gap junction channel activity, in Granulosa Cells, Cell Line (PMID 32971237)
- [[the compound co-treated with perfluorooctanoic acid] affects gap junction channel activity] which results in decreased transport of lucifer yellow, in Granulosa Cells, Cell Line (PMID 32971237)

Compound: Carbenoxolone (MeSH D002229)
